Enzymes in the time of COVID‐19: An overview about the effects in the human body, enzyme market, and perspectives for new drugs
Enzymes in the time of COVID‐19: An overview about the effects in the human body, enzyme market, and perspectives for new drugs. Luana Xavier Soares Gomes Moura Fé, et al. Med Res Rev. 2022 Jun 28 ;42(6):2126-2167. PMC9350392, F2

Simplified representation of the mechanism of action of SARS‐CoV‐2. Initially, the Severe Acute Respiratory Syndrome‐Coronavirus 2 (SARS‐CoV‐2) approaches the cell membrane (1) and it binds to the angiotensin converting enzyme‐2 (ACE2; colored in red) (pink arrow, step A) through the receptor binding domain (RBD) of the viral spike (S) protein. The S protein suffers a conformational change and it is cleaved by the transmembrane serine protease‐2 (TMPRSS2; colored in blue) (pink arrow, step B), when this protease is expressed in the cell. The S protein has two cleavage sites, represented by the dotted lines, S1/S2, which is between the S1 and S2 domains; and S2′, which is within S2 domain; also, the RBD is housed in the S1 domain (pink arrow, step C). After binding ACE2 and being cleaved by TMPRSS2, the virus fuses with the cell membrane (2A) and and the viral RNA is released in the cytosol (2B). Alternatively, the virus can enter the cell through endocytosis (3A). In the endosome, the viral particle is cleaved by cathepsins B and L (CatB/L) (3B). The viral particle fuses with the endosome membrane (3C) and the viral RNA is released in the cytosol (3D). After the release of the viral RNA, either by previous binding of the viral particle to ACE2 or by previous endosome encompassing, the virus undergoes the replication step (4), in which it subverts the cell machinery (not shown). After this step and the synthesis of the viral polyproteins (pp) pp1a and pp1ab, the viral proteases main protease (Mpro) and papain‐like protease (PLpro) play important roles in releasing themselves by autoproteolytic activity and in processing the central and the C‐proximal region of pp1a/pp1ab (Mpro) and the N‐proximal region of pp1a/pp1ab (PLpro) (not shown). After replication, a new viral particle is generated and it is released from the cell (5). The presence of the viral RNA detected in other cells elicits the release of cytokines, such as interleukin‐6 (IL‐6, not discussed in this paper), in the body. IL‐6 binds to its cell membrane receptor, it activates the JAK/STAT pathway (6A) and it promotes the cytokine storm (7) in the targeted cells. In parallel, the release of viral RNA in the cytosol (steps 1, 2A, and 2B, or steps 3A, 3B, and 3C) can also directly activate the JAK/STAT pathway in the same cell (6B and 6C), and then it promotes the cytokine storm (7). ACE2, catB/L and TMPRSS2 are ubiquitously expressed in the body. TMPRSS2, transmembrane serine protease‐2 [Color figure can be viewed at wileyonlinelibrary.com]

Automatic matches of the figure's words to Homo sapiens gene names (unchecked): SOAT1, STAT1, STAT2, STAT3, STAT4, STAT6, STAT5A, STAT5B, JAK1, JAK2, JAK3, TYK2, TYRP1, CTSL, TRPV6, LINC00689, ACE2, TMPRSS2
